Protein: SHOX (SHOX homeobox)
Species: Homo sapiens
Database: PhosphoSitePlus regulatory sites
Protein type: DNA-binding; Transcription factor
UniProt: O15266

Modified sites with a known effect (1):
- S106 phosphorylation: EKREDVKsEDEDGQT | process: cell cycle regulation; transcription, induced | PMID 16325853
